Pyridoxine 5'-phosphate biosynthesis in Legionella pneumophila (strain Paris)

Class: Cofactor biosynthesis

Sub-pathway: pyridoxine 5'-phosphate from D-erythrose 4-phosphate
Step 2 of 5: Erythronate-4-phosphate dehydrogenase, gene pdxB (lpp0979), UniProt Q5X6I6, EC 1.1.1.290
  4-phospho-D-erythronate + NAD(+) = (R)-3-hydroxy-2-oxo-4-phosphooxybutanoate + NADH + H(+) [RHEA:18829]
  Location: Cytoplasm
  Function: Catalyzes the oxidation of erythronate-4-phosphate to 3-hydroxy-2-oxo-4-phosphonooxybutanoate.
  Evidence for the pathway: by sequence model
Step 3 of 5: Phosphoserine aminotransferase, gene serC (lpp1373), UniProt Q5X5E7, EC 2.6.1.52
  O-phospho-L-serine + 2-oxoglutarate = 3-phosphooxypyruvate + L-glutamate [RHEA:14329]
  4-(phosphooxy)-L-threonine + 2-oxoglutarate = (R)-3-hydroxy-2-oxo-4-phosphooxybutanoate + L-glutamate [RHEA:16573]
  Cofactors: pyridoxal 5'-phosphate
  Location: Cytoplasm
  Function: Catalyzes the reversible conversion of 3-phosphohydroxypyruvate to phosphoserine and of 3-hydroxy-2-oxo-4-phosphonooxybutanoate to phosphohydroxythreonine.
  Evidence for the pathway: by sequence model
Step 5 of 5: Pyridoxine 5'-phosphate synthase, gene pdxJ (lpp1008), UniProt Q3V7G1, EC 2.6.99.2
  3-amino-2-oxopropyl phosphate + 1-deoxy-D-xylulose 5-phosphate = pyridoxine 5'-phosphate + phosphate + 2 H2O + H(+) [RHEA:15265]
  Location: Cytoplasm
  Function: Catalyzes the complicated ring closure reaction between the two acyclic compounds 1-deoxy-D-xylulose-5-phosphate (DXP) and 3-amino-2-oxopropyl phosphate (1-amino-acetone-3-phosphate or AAP) to form pyridoxine 5'-phosphate (PNP) and inorganic phosphate.
  Evidence for the pathway: by sequence model
